Left side:
- 15,9'-di-cis-phytofluene: CHEBI:61990; formula C40H62, charge 0; SMILES CC(C)=CCC/C(C)=C/CC/C(C)=C\C=C\C(C)=C\C=C/C=C(\C)CC/C=C(\C)CC/C=C(\C)CCC=C(C)C
- a plastoquinone: POLYMER:9562; formula C8H8O2(C5H8)n, charge (0)(0)n; polymer of CHEBI:17757
Right side:
- 9,9',15-tri-cis-zeta-carotene [9,9',15-tri-cis-ζ-carotene]: CHEBI:48717; formula C40H60, charge 0; SMILES CC(C)=CCC/C(C)=C/CC/C(C)=C\C=C\C(C)=C\C=C/C=C(C)/C=C/C=C(/C)CC/C=C(\C)CCC=C(C)C
- a plastoquinol: POLYMER:9561; formula C8H10O2(C5H8)n, charge (0)(0)n; polymer of CHEBI:62192
Status: approved, chemically balanced.

Enzymes curated in Swiss-Prot (10 proteins, 10 organisms):
- Arabidopsis thaliana (Mouse-ear cress): PDS, 15-cis-phytoene desaturase, chloroplastic/chromoplastic (Q07356; experimental; PMID:9914519)
- Capsicum annuum (Capsicum pepper): PDS, 15-cis-phytoene desaturase, chloroplastic/chromoplastic (P80093; experimental; PMID:1396714, PMID:15503129)
- Narcissus pseudonarcissus (Daffodil): PDS1, 15-cis-phytoene desaturase, chloroplastic/chromoplastic (Q40406; experimental; PMID:29176862, PMID:8653112)
- Oryza sativa subsp. indica (Rice): PDS1, 15-cis-phytoene desaturase, chloroplastic/chromoplastic (A2XDA1; experimental; PMID:26147209, PMID:29176862)
- Solanum lycopersicum (Tomato) (Lycopersicon esculentum): PDS, 15-cis-phytoene desaturase, chloroplastic/chromoplastic (P28554; experimental; PMID:1594600)
- Synechococcus elongatus (strain ATCC 33912 / PCC 7942 / FACHB-805) (Anacystis nidulans R2): pds, 15-cis-phytoene desaturase (P26294; experimental; PMID:9226712)
- Glycine max (Soybean) (Glycine hispida): PDS1, 15-cis-phytoene desaturase, chloroplastic/chromoplastic (P28553; by similarity)
- Oncidium hybrid cultivar (Orchid): PDS, 15-cis-phytoene desaturase, chloroplastic/chromoplastic (C3VEP9; by similarity)
- Oryza sativa subsp. japonica (Rice): PDS, 15-cis-phytoene desaturase, chloroplastic/chromoplastic (Q0DUI8; by similarity)
- Zea mays (Maize): PDS1, 15-cis-phytoene desaturase, chloroplastic/chromoplastic (P49086; by similarity)

Literature: PMID:15503129

These participants make up RHEA:46156: 15,9'-di-cis-phytofluene + a plastoquinone = 9,9',15-tri-cis-zeta-carotene + a plastoquinol
Cross-references: MetaCyc RXN-12244; KEGG R09654
Comment: RHEA:46156 part of RHEA:30287
